Pathway: polypeptide chain elongation
Organism: Parasynechococcus marenigrum (strain WH8102)

Class: Protein biosynthesis

Member: Elongation factor P, gene efp (SYNW0033), UniProt Q7UA67
  Location: Cytoplasm
  Function: Involved in peptide bond synthesis. Stimulates efficient translation and peptide-bond synthesis on native or reconstituted 70S ribosomes in vitro. Probably functions indirectly by altering the affinity of the ribosome for aminoacyl-tRNA, thus increasing their reactivity as acceptors for peptidyl transferase.
  Evidence for the pathway: by sequence model
